MNXR205088: reaction in the MetaNetX namespace

Reaction: 1-Acylglycerol-3P-13-Octade + CoA = sn-glycerol 3-phosphate + (13Z)-octadecenoyl-CoA(4-)
Mass and charge balanced.
Compounds:
- 1-Acylglycerol-3P-13-Octade (MNXM1560491; vmhM:M00448), C21H39O7P, charge -2, SMILES CCCCC=CCCCCCCCCCCCC(=O)OC[C@H](O)COP(=O)([O-])[O-]
- CoA (MNXM727276; chebi:57287), C21H32N7O16P3S, charge -4, SMILES CC(C)(COP(=O)([O-])OP(=O)([O-])OC[C@H]1O[C@@H](N2C=NC3=C2N=CN=C3N)[C@H](O)[C@@H]1OP(=O)([O-])[O-])[C@@H](O)C(=O)NCCC(=O)NCCS
- sn-glycerol 3-phosphate (MNXM66; chebi:57597), C3H7O6P, charge -2, SMILES O=P([O-])([O-])OC[C@H](O)CO
- (13Z)-octadecenoyl-CoA(4-) (MNXM744513; chebi:232446), C39H64N7O17P3S, charge -4, SMILES CCCC/C=C\CCCCCCCCCCCC(=O)SCCNC(=O)CCNC(=O)[C@H](O)C(C)(C)COP(=O)([O-])OP(=O)([O-])OC[C@H]1O[C@@H](N2C=NC3=C2N=CN=C3N)[C@H](O)[C@@H]1OP(=O)([O-])[O-]

The same reaction in each source database:
- VMH HMR_0500: Glycerol 3-phosphate + 13Z-Octadecenoyl Coenzyme A => Coenzyme A + 1-Acylglycerol-3P-13-Octade
